flesinoxan
Columbidae, Comparative Toxicogenomics Database, MeSH C056895

Interactions in context:
- flesinoxan binds to and results in increased activity of HTR1A protein (PMID 9163561)
- Pindolol inhibits the reaction [flesinoxan binds to and results in increased activity of HTR1A protein] (PMID 9163561)
- UH 301 inhibits the reaction [flesinoxan binds to and results in increased activity of HTR1A protein] (PMID 9163561)
- WAY 100135 inhibits the reaction [flesinoxan binds to and results in increased activity of HTR1A protein] (PMID 9163561)
